Computational model for effects of ligand/receptor binding properties on interleukin-2 trafficking dynamics and T cell proliferation response (CellML model, repository ModelEngineering/ExplorerSB)

Publication: PMID 11027188

The model is known to run in PCEnv, OpenCell and COR and the results replicate the published paper (Figure 5), as generated by the original model. The units have been checked and are consistent.
ABSTRACT: Multisubunit cytokine receptors such as the heterotrimeric receptor for interleukin-2 (IL-2) are ubiquitous in hematopoeitic cell types of importance in biotechnology and are crucial regulators of cell proliferation and differentiation behavior. Dynamics of cytokine/receptor endocytic trafficking can significantly impact cell responses through effects of receptor down-regulation and ligand depletion, and in turn are governed by ligand/receptor binding properties. We describe here a computational model for trafficking dynamics of the IL-2 receptor (IL-2R) system, which is able to predict T cell proliferation responses to IL-2. This model comprises kinetic equations describing binding, internalization, and postendocytic sorting of IL-2 and IL-2R, including an experimentally derived dependence of cell proliferation rate on these properties. Computational results from this model predict that IL-2 depletion can be reduced by decreasing its binding affinity for the IL-2R betagamma subunit relative to the alpha subunit at endosomal pH, as a result of enhanced ligand sorting to recycling vis-a-vis degradation, and that an IL-2 analogue with such altered binding properties should exhibit increased potency for stimulating the T cell proliferation response. These results are in agreement with our recent experimental findings for the IL-2 analogue termed 2D1 [Fallon, E. M. et al. J. Biol. Chem. 2000, 275, 6790-6797]. Thus, this type of model may enable prediction of beneficial cytokine/receptor binding properties to aid development of molecular design criteria for improvements in applications such as in vivo cytokine therapies and in vitro hematopoietic cell bioreactors.
The original paper reference is cited below:
Computational Model for Effects of Ligand/Receptor Binding Properties on Interleukin-2 Trafficking Dynamics and T Cell Proliferation Response, Eric M. Fallon and Douglas A. Lauffenburger, 2000, Biotechnology Progress, 16, 905-916. PubMed ID: 11027188

Component Rs
  values: Rs = 1500 number per cell
  d(Rs)/dtime = (kr + ksyn) * Cs + Vs - (kf * L * Rs + kt * Rs)
Component Cs
  values: Cs = 1 number per cell
  d(Cs)/dtime = kf * L * Rs - (kr + ke) * Cs
Component Ri
  values: Ri = 300 number per cell
  d(Ri)/dtime = kre * Ci + kt * Rs - (kfe * Li * Ri + kh * Ri)
Component Ci
  values: Ci = 1 number per cell
  d(Ci)/dtime = kfe * Li * Ri + ke * Cs - (kre + kh) * Ci
Component Li
  values: Li = 0.01 picomolar
  d(Li)/dtime = (kre * Ci - kfe * Li * Ri) / (Ve * NA) - kx * Li
Component Ld
  values: Ld = 1 number per cell
  d(Ld)/dtime = kh * Ci
Component L
  values: L = 10 picomolar
  d(L)/dtime = (kr * Cs + kx * Li * Ve * NA - kf * L * Rs) * Y / NA
Component Y
  values: Y = 2.5e+08 cell per L
  d(Y)/dtime = {(600 * Cs / (250 + Cs) - 200) * 1000 if 600 * Cs / (250 + Cs) - 200 > 0; otherwise 0}
Component model_parameters
  values: kr = 0.0138 first order rate constant, kt = 0.007 first order rate constant, Vs = 11 number per cell minute, ksyn = 0.0011 first order rate constant, ke = 0.04 first order rate constant, kx = 0.15 first order rate constant, kh = 0.035 first order rate constant, Ve = 1e-14 L per cell, NA = 6.022e+11 number per picomole, IL2 = 1
  kf = {kr / 11.1 if IL2 = 1; otherwise kr / 8.2}
  kre = {kr * 8 if IL2 = 1; otherwise kr * 5}
  kfe = {kre / 1000 if IL2 = 1; otherwise kre / 3000}